Curated chemical-gene interactions, Comparative Toxicogenomics Database
Organism: Rattus norvegicus

Interactions in context:
- the compound inhibits the reaction [ABCB1 results in increased transport of estradiol-17 beta-glucuronide] (PMID 9794924)

Compound: estriol-16 alpha-(beta-D-glucuronide) (MeSH C012961)
